Transcription factor: NFIX (nuclear factor I X)
Organism: Homo sapiens
Source: CollecTRI
Content: signed transcription factor to target gene interactions collected from curated and text-mined resources

Activated targets (10):
- NEUROD1 (neuronal differentiation 1): SIGNOR; PMID 31838646
- SLIT1 (slit guidance ligand 1): SIGNOR; PMID 31838646
- EPHA4 (EPH receptor A4): SIGNOR; PMID 31838646
- EPHA5 (EPH receptor A5): SIGNOR; PMID 31838646
- ROBO1 (roundabout guidance receptor 1): SIGNOR; PMID 31838646
- EPHA8 (EPH receptor A8): SIGNOR; PMID 31838646
- CHI3L1 (chitinase 3 like 1): ExTRI, TRRUST; PMID 21953450
- CCL2 (C-C motif chemokine ligand 2): CytReg; PMID 16206198
- NEUROD4 (neuronal differentiation 4): SIGNOR; PMID 31838646
- RBFOX3 (RNA binding fox-1 homolog 3): SIGNOR; PMID 31838646

Repressed targets (10):
- HGF (hepatocyte growth factor): GEREDB; PMID 10851080
- ID3 (inhibitor of DNA binding 3): SIGNOR; PMID 31838646
- GAS6 (growth arrest specific 6): SIGNOR; PMID 31838646
- ETV5 (ETS variant transcription factor 5): SIGNOR; PMID 31838646
- ANOS1 (anosmin 1): SIGNOR; PMID 31838646
- WNT5A (Wnt family member 5A): SIGNOR; PMID 31838646
- CYP3A7 (cytochrome P450 family 3 subfamily A member 7): ExTRI, GEREDB, NTNU curated; PMID 19706729
- CDKN1A (cyclin dependent kinase inhibitor 1A): TRRUST; PMID 17130157
- SOX9 (SRY-box transcription factor 9): Pavlidis2021; PMID 23042739
- FOXO6 (forkhead box O6): SIGNOR; PMID 31838646

Targets with no sign in the literature, counted as activated by default (9):
- CGGBP1 (CGG triplet repeat binding protein 1): ExTRI; PMID 19337383
- CKM (creatine kinase, M-type): ExTRI; PMID 20178747
- ENO3 (enolase 3): ExTRI; PMID 20178747
- GFAP (glial fibrillary acidic protein): ExTRI; PMID 21189253
- HSF1 (heat shock transcription factor 1): ExTRI, GEREDB; PMID 19337383
- NFIX (nuclear factor I X): ExTRI; PMID 19337383
- PITX2 (paired like homeodomain 2): TFactS
- REN (renin): ExTRI, NTNU curated; PMID 12591615
- SPARCL1 (SPARC like 1): ExTRI; PMID 21189253
